Organism: Oryza sativa
Source: GreenCells
Tissue: tissue not stated

Published markers (1):
- LOC_Os02g42950: FIL; https://doi.org/10.1016/j.jgg.2021.06.018

Cell type: Preprocambium and phloem precursor, tissue not stated
